verruculide A (cpd39098) in ModelSEED biochemistry

formula C25H30O5, charge 0; SMILES C[C@@H]1Cc2c3c(cc(O)c2C(=O)O1)O[C@@]1(C)CC[C@H]2C(C)(C)C(=O)C=C[C@]2(C)[C@@H]1C3; InChIKey KSQRSKKEHRYRCT-IZCXAEKASA-N

ChEBI 156413

Formed in:
- O2 + 2-Oxoglutarate + chrodrimanin C => H2O + CO2 + Succinate + verruculide A (rxn55833)
Consumed in:
- O2 + 2-Oxoglutarate + verruculide A => CO2 + Succinate + chrodrimanin T (rxn55834)
- NADPH + O2 + H+ + verruculide A => H2O + NADP + chrodrimanin E (rxn55841)